Purine nucleoside salvage in Drosophila pseudoobscura pseudoobscura (Fruit fly)

Class: Purine metabolism

Member: Purine nucleoside phosphorylase, gene GA16019, UniProt Q297F5, EC 2.4.2.1
  a purine D-ribonucleoside + phosphate = a purine nucleobase + alpha-D-ribose 1-phosphate [RHEA:19805]
  Location: Cytoplasm. Nucleus
  Evidence for the pathway: by sequence model
